Ortholog: UDP-N-acetyl-alpha-D-glucosaminouronate 4-epimerase
KEGG ortholog K22925
Symbol: tviC, vipB
EC: 5.1.3.45

[Reactions catalysed]
- UDP-N-acetyl-2-amino-2-deoxy-D-glucuronate <=> UDP-N-acetyl-D-galactosaminuronic acid (R08706)

[Pathways]
- O-Antigen nucleotide sugar biosynthesis (map00541)
- Metabolic pathways (map01100)
- Biosynthesis of nucleotide sugars (map01250)

[Modules]
- Salmonella enterica pathogenicity signature, Vi antigen (M00857)
- UDP-GalNAcA biosynthesis, UDP-GlcNAc => UDP-GalNAcA (M01036)

[Functional classification]
- Enzymes > 5. Isomerases > 5.1  Racemases and epimerases > 5.1.3  Acting on carbohydrates and derivatives > 5.1.3.45  UDP-N-acetyl-alpha-D-glucosaminouronate 4-epimerase

[Cross-references]
- COG: COG0451

[References]
- Hashimoto Y et al. Complete nucleotide sequence and molecular characterization of ViaB region encoding Vi antigen in Salmonella typhi. J Bacteriol 175:4456-65 (1993) PMID:8331073
- Zhang H et al. Vi antigen biosynthesis in Salmonella typhi: characterization of UDP-N-acetylglucosamine C-6 dehydrogenase (TviB) and UDP-N-acetylglucosaminuronic acid C-4 epimerase (TviC). Biochemistry 45:8163-73 (2006) doi:10.1021/bi060446d
